Pathway: malonyl-CoA biosynthesis
Organism: Aquifex aeolicus (strain VF5)

Class: Lipid metabolism

Sub-pathway: malonyl-CoA from acetyl-CoA
Step 1 of 1: Acetyl-coenzyme A carboxylase carboxyl transferase subunit alpha, gene accA (aq_1206), UniProt O67260, EC 2.1.3.15
  N(6)-carboxybiotinyl-L-lysyl-[protein] + acetyl-CoA = N(6)-biotinyl-L-lysyl-[protein] + malonyl-CoA [RHEA:54728]
  Location: Cytoplasm
  Evidence for the pathway: by sequence model
